Glucosyl-4,4'-diaponeurosporenoate <=> Staphyloxanthin
KEGG reaction R07656

Equation
Glucosyl-4,4'-diaponeurosporenoate <=> Staphyloxanthin

Compounds
- Glucosyl-4,4'-diaponeurosporenoate (C16147, C36H50O7)
- Staphyloxanthin (C16148, C51H78O8)

Substrate-product pairs
- Glucosyl-4,4'-diaponeurosporenoate / Staphyloxanthin (RC00041)

Pathways
- Carotenoid biosynthesis (map00906)
- Metabolic pathways (map01100)
- Biosynthesis of secondary metabolites (map01110)

Modules
- Staphyloxanthin biosynthesis, bacteria, farnesyl-PP => staphyloxanthin (M01038)

Enzymes
- (EC 2.3.1.-)

Orthologs
- glycosyl-4,4'-diaponeurosporenoate acyltransferase (crtO, K10212)

Comment
- glycosyl-4,4'-diaponeurosporenoate acyltransferase(crtO)
- incomplete reaction
